D-alanine biosynthesis in Mycolicibacterium smegmatis (strain ATCC 700084 / mc(2)155) (Mycobacterium smegmatis)

Class: Amino-acid biosynthesis

Sub-pathway: D-alanine from L-alanine
Step 1 of 1: Alanine racemase, gene alr (MSMEG_1575), UniProt A0QSR6, EC 5.1.1.1
  L-alanine = D-alanine [RHEA:20249]
  Cofactors: pyridoxal 5'-phosphate
  Function: Catalyzes the interconversion of L-alanine and D-alanine. May also act on other amino acids.
  Evidence for the pathway: by sequence model
